Transcription factor: ZNF331 (zinc finger protein 331)
Species: Homo sapiens
Database: CollecTRI
Content: signed transcription factor to target gene interactions collected from curated and text-mined resources

Activated targets (5):
- PNPT1 (polyribonucleotide nucleotidyltransferase 1): ExTRI, NTNU curated; PMID 22370639
- PMAIP1 (phorbol-12-myristate-13-acetate-induced protein 1): NTNU curated; PMID 20395210
- BAX (BCL2 associated X, apoptosis regulator): NTNU curated; PMID 20395210
- BBC3 (BCL2 binding component 3): NTNU curated; PMID 20395210
- SSBP1 (single stranded DNA binding protein 1): NTNU curated; PMID 22370639

Repressed targets (12):
- CCNB1 (cyclin B1): ExTRI, NTNU curated; PMID 20395210
- CDC25C (cell division cycle 25C): ExTRI, NTNU curated; PMID 20395210
- TP53 (tumor protein p53): ExTRI (sign from the factor's usual mode); PMID 20395210, 22790872
- ZNF91 (zinc finger protein 91): ExTRI (sign from the factor's usual mode); PMID 22370639
- SET (SET nuclear proto-oncogene): NTNU curated; PMID 22370639
- ACTR3 (actin related protein 3): NTNU curated; PMID 22370639
- STAM (signal transducing adaptor molecule): NTNU curated; PMID 22370639
- DDX5 (DEAD-box helicase 5): ExTRI, NTNU curated; PMID 22370639
- EIF5A (eukaryotic translation initiation factor 5A): ExTRI, NTNU curated; PMID 22370639
- CDK1 (cyclin dependent kinase 1): ExTRI, NTNU curated; PMID 20395210
- UQCRFS1 (ubiquinol-cytochrome c reductase, Rieske iron-sulfur polypeptide 1): NTNU curated; PMID 22370639
- DSTN (destrin, actin depolymerizing factor): NTNU curated; PMID 22370639
